chymotrypsin
EC 3.4.21.1
Class: Hydrolases > Acting on peptide bonds (peptidases) > Serine endopeptidases
Also called: chymotrypsins A and B; alpha-chymar ophth; avazyme; chymar; chymotest; enzeon; quimar; quimotrase; alpha-chymar; alpha-chymotrypsin A; alpha-chymotrypsin

Reaction:
* Preferential cleavage: Tyr!, Trp!, Phe!, Leu!

Comment:
* Chymotrypsin A is formed from cattle and pig chymotrypsinogen A, several iso-forms being produced according to the number of bonds hydrolysed in the precursor. Chymotrypsin B (formerly listed as EC 3.4.4.6), formed from chymotrypsinogen B, is homologous with chymotrypsin A. Enzymes with specificity similar to that of chymotrypsins A and B have been isolated from many species. In peptidase family S1 (trypsin family)

Orthologs:
* chymotrypsin (CTRB, K01310): human CTRB1, CTRB2

History:
* EC 3.4.21.1 created 1961 as EC 3.4.4.5 and EC 3.4.4.6, transferred 1972 to EC 3.4.21.1

References:
* Wilcox PE. Chymotrypsinogens - chymotrypsins. Methods Enzymol 19:64-108 (1970)
* Blow DM. Structure and mechanism of chymotrypsin. Acc Chem Res 9:145-152 (1976)
* Bauer CA. Active centers of alpha-chymotrypsin and of Streptomyces griseus proteases 1 and 3. S2-P2 enzyme-substrate interactions. Eur J Biochem 105:565-70 (1980) PMID:6768556
* Polgar L. Structure and function of serine proteases. In: Neuberger A, Brocklehurst K (eds). New Comprehensive Biochemistry: Hydrolytic Enzymes. Vol. 16. Amsterdam: Elsevier; 1987. p. 159-200.
* Tomita N et al. Molecular cloning and nucleotide sequence of human pancreatic prechymotrypsinogen cDNA. Biochem Biophys Res Commun 158:569-75 (1989) PMID:2917002
